Relations of Homo sapiens EYA3 in HumanCyc, through Pathway Commons
These relations were computed from reaction records, so a cited paper may support only one of the underlying steps.

EYA3 catalyses a step that precedes the step catalysed by SELENOO [PMID 30270044]; TPST1 [PMID 9501187]; TPST2.